Ureidoglycolate lyase (Ureidoglycolate hydrolase, allA, UniProt P77731)

Organism: Escherichia coli K-12
EC: 4.3.2.3

Function
Involved in ureidoglycolate hydrolase activity. Involved in the anaerobic utilization of allantoin. Reinforces the induction of genes involved in the degradation of allantoin and glyoxylate by producing glyoxylate.

Reactions catalysed
(S)-Ureidoglycolic acid => Urea + Glyoxylic acid